HNRNPD (heterogeneous nuclear ribonucleoprotein D)
Homo sapiens, CollecTRI2

Regulator class: candidate transcription cofactor
Content: signed links from curated resources and from text mining of abstracts (ExTRI2); counts in brackets are statements of an increase or a decrease

Activated targets (31):
- CXCL8 (C-X-C motif chemokine ligand 8): ExTRI2 (2 up, 0 down); PMID 18650551, 30349226, 35630659
- PDK1 (pyruvate dehydrogenase kinase 1): ExTRI2 (2 up, 0 down); PMID 25261470, 36329124
- MYC (MYC proto-oncogene, bHLH transcription factor): ExTRI2 (6 up, 1 down); PMID 26656491, 17512931, 17486099, 35940521, 9932457, 12356764, 28978906, 30104251
- TWIST1 (twist family bHLH transcription factor 1): ExTRI2 (2 up, 0 down); PMID 31113881, 32759946
- TFEB (transcription factor EB): ExTRI2; PMID 30870073
- MALAT1 (metastasis associated lung adenocarcinoma transcript 1): ExTRI2; PMID 32099751
- HBB (hemoglobin subunit beta): ExTRI2 (2 up, 0 down); PMID 22134169, 25720531, 24751163
- CCL2 (C-C motif chemokine ligand 2): ExTRI2; PMID 30349226, 36127734
- DDIT4 (DNA damage inducible transcript 4): ExTRI2; PMID 37096846
- TERT (telomerase reverse transcriptase): ExTRI2, GOA (3 up, 0 down); PMID 22633954, 22793690
- TGFBR1 (transforming growth factor beta receptor 1): ExTRI2; PMID 33767152
- AKR1B10 (aldo-keto reductase family 1 member B10): ExTRI2 (2 up, 0 down); PMID 35178834
- FOXO3 (forkhead box O3): ExTRI2 (2 up, 0 down); PMID 32010478
- USP8 (ubiquitin specific peptidase 8): ExTRI2; PMID 30604907
- TGFB2 (transforming growth factor beta 2): ExTRI2; PMID 33767152
- STK11 (serine/threonine kinase 11): ExTRI2 (4 up, 0 down); PMID 37953462
- SNAI1 (snail family transcriptional repressor 1): ExTRI2 (2 up, 0 down); PMID 32759946
- PCK1 (phosphoenolpyruvate carboxykinase 1): ExTRI2 (3 up, 0 down); PMID 21795643
- AFP (alpha fetoprotein): ExTRI2 (3 up, 0 down); PMID 37060820
- SOD1 (superoxide dismutase 1): ExTRI2 (2 up, 0 down); PMID 25908445, 35998476
- OPRM1 (opioid receptor mu 1): ExTRI2 (2 up, 0 down); PMID 27836661
- PPARGC1A (PPARG coactivator 1 alpha): ExTRI2; PMID 34485607
- HIF1A (hypoxia inducible factor 1 subunit alpha): ExTRI2 (2 up, 0 down); PMID 31448053
- MYBL2 (MYB proto-oncogene like 2): ExTRI2; PMID 37538116
- MEF2C (myocyte enhancer factor 2C): ExTRI2 (2 up, 0 down); PMID 24891619
- PTH (parathyroid hormone): ExTRI2 (9 up, 1 down); PMID 10702317, 18583400, 19775426, 32191397, 19129257, 19397786, 19770518, 15514034 and 2 more
- THY1 (Thy-1 cell surface antigen): ExTRI2; PMID 20412850
- HGF (hepatocyte growth factor): ExTRI2; PMID 35281743
- AKT1 (AKT serine/threonine kinase 1): ExTRI2 (3 up, 0 down); PMID 25261470, 36041631, 33016643
- NFE2L2 (NFE2 like bZIP transcription factor 2): ExTRI2; PMID 35391558, 35294732
- ZEB1 (zinc finger E-box binding homeobox 1): ExTRI2; PMID 25261470, 27683118

Repressed targets (61):
- MMP9 (matrix metallopeptidase 9): ExTRI2 (0 up, 4 down); PMID 16683234, 27452471
- FOXO1 (forkhead box O1): ExTRI2; PMID 37199586
- JUND (JunD proto-oncogene, AP-1 transcription factor subunit): ExTRI2 (1 up, 1 down); PMID 20805360
- CDKN1A (cyclin dependent kinase inhibitor 1A): ExTRI2 (2 up, 7 down); PMID 12356764, 23894605, 33444453, 15257295
- SLC2A1 (solute carrier family 2 member 1): ExTRI2; PMID 23769804
- NEDD4L (NEDD4 like E3 ubiquitin protein ligase): ExTRI2; PMID 28986222
- USP4 (ubiquitin specific peptidase 4): ExTRI2; PMID 34335955
- ATR (ATR checkpoint kinase): ExTRI2 (0 up, 2 down); PMID 32414408
- LDLR (low density lipoprotein receptor): ExTRI2 (0 up, 5 down); PMID 19141871, 24158514, 24792925
- BCL2L11 (BCL2 like 11): ExTRI2; PMID 36632741
- CD274 (CD274 molecule): ExTRI2; PMID 33904361
- CSF2 (colony stimulating factor 2): ExTRI2 (1 up, 1 down); PMID 17082615, 10567360, 16273101, 14976220, 24416409
- MIR122 (microRNA 122): ExTRI2 (0 up, 6 down); PMID 29599909, 36601302
- ZHX2 (zinc fingers and homeoboxes 2): ExTRI2; PMID 33542193
- PCK2 (phosphoenolpyruvate carboxykinase 2, mitochondrial): ExTRI2 (4 up, 1 down); PMID 15951444, 23019227, 16144962
- SNCA (synuclein alpha): ExTRI2 (0 up, 3 down); PMID 37989221
- ARHGDIB (Rho GDP dissociation inhibitor beta): ExTRI2 (0 up, 2 down); PMID 30604907
- DNMT1 (DNA methyltransferase 1): ExTRI2 (0 up, 4 down); PMID 26433194, 17030625, 29973691, 19048127
- NOS2 (nitric oxide synthase 2): ExTRI2 (0 up, 3 down); PMID 19074427, 20438856, 18262561
- ACTA1 (actin alpha 1, skeletal muscle): ExTRI2; PMID 25231991
- EDN1 (endothelin 1): ExTRI2; PMID 14660616
- CDKN2B-AS1 (CDKN2B and CDKN2A antisense cis and trans regulatory RNA 1): ExTRI2; PMID 32106863
- DICER1 (dicer 1, ribonuclease III): ExTRI2 (2 up, 13 down); PMID 23066106, 32778571, 26990999, 29599909, 35998476, 35736218, 36601302
- GLS (glutaminase): ExTRI2 (1 up, 1 down); PMID 16219914
- DENR (density regulated re-initiation and release factor): ExTRI2; PMID 17878526
- CPEB1 (cytoplasmic polyadenylation element binding protein 1): ExTRI2; PMID 34480525, 33220927
- ATF3 (activating transcription factor 3): ExTRI2 (2 up, 2 down); PMID 35391558, 37877357, 16109718
- ZBTB2 (zinc finger and BTB domain containing 2): ExTRI2 (0 up, 2 down); PMID 34222000
- YES1 (YES proto-oncogene 1, Src family tyrosine kinase): ExTRI2; PMID 16289864
- FST (follistatin): ExTRI2; PMID 25159612
- MAT1A (methionine adenosyltransferase 1A): ExTRI2; PMID 20102719, 22318685, 31552788
- GKN1 (gastrokine 1): ExTRI2 (0 up, 3 down); PMID 31657090
- KCND3 (potassium voltage-gated channel subfamily D member 3): ExTRI2 (0 up, 2 down); PMID 18789946
- BCL2 (BCL2 apoptosis regulator): ExTRI2 (2 up, 5 down); PMID 30524947, 20571027, 27578251, 12356764, 30001609, 20221275
- IL10 (interleukin 10): ExTRI2 (5 up, 2 down); PMID 21135123, 18844578, 21733716, 14585195
- TET1 (tet methylcytosine dioxygenase 1): ExTRI2; PMID 30635654
- CXCL12 (C-X-C motif chemokine ligand 12): ExTRI2 (0 up, 2 down); PMID 25231991, 22751126
- IL6 (interleukin 6): ExTRI2 (1 up, 7 down); PMID 21733716, 25231991, 16954375, 30349226, 36038081, 29089968
- TOMM40 (translocase of outer mitochondrial membrane 40): ExTRI2; PMID 30296408
- PER3 (period circadian regulator 3): ExTRI2; PMID 25581122
- IFNL3 (interferon lambda 3): ExTRI2; PMID 30578289
- BRCA1 (BRCA1 DNA repair associated): ExTRI2; PMID 22431556
- TRIM58 (tripartite motif containing 58): ExTRI2 (0 up, 2 down); PMID 34222000
- USP28 (ubiquitin specific peptidase 28): ExTRI2; PMID 30635654
- CCND1 (cyclin D1): ExTRI2 (1 up, 4 down); PMID 30207314, 30104251, 21799732, 37697064, 31113881, 15257295, 11027261, 17512931
- DDX5 (DEAD-box helicase 5): ExTRI2; PMID 36246972
- VEGFA (vascular endothelial growth factor A): ExTRI2 (2 up, 12 down); PMID 22379108, 31448053, 23747316, 23769804, 22086907, 23376075
- TGFB1 (transforming growth factor beta 1): ExTRI2; PMID 25231991, 24416409
- MMP2 (matrix metallopeptidase 2): ExTRI2; PMID 22751126
- LRRK2 (leucine rich repeat kinase 2): ExTRI2; PMID 37366237
- CSN2 (casein beta): ExTRI2; PMID 17512931
- ARID5A (AT-rich interaction domain 5A): ExTRI2; PMID 28168301
- TOP2A (DNA topoisomerase II alpha): ExTRI2; PMID 10986283
- NEAT1 (nuclear paraspeckle assembly transcript 1): ExTRI2 (1 up, 1 down); PMID 25366541, 34302813
- CDKN2A (cyclin dependent kinase inhibitor 2A): ExTRI2 (4 up, 6 down); PMID 20069554, 15678155, 20498276, 22751126, 32106863
- IL1B (interleukin 1 beta): ExTRI2; PMID 12121221, 35294732, 17085481
- FGF9 (fibroblast growth factor 9): ExTRI2 (0 up, 3 down); PMID 20716519
- FLT1 (fms related receptor tyrosine kinase 1): ExTRI2; PMID 26728997
- TNF (tumor necrosis factor): ExTRI2 (1 up, 5 down); PMID 18240226, 23769804, 21733716, 11124962, 35294732, 29089968, 17085481, 11514570
- ENPP2 (ectonucleotide pyrophosphatase/phosphodiesterase 2): ExTRI2 (0 up, 2 down); PMID 27784781
- E2F1 (E2F transcription factor 1): ExTRI2 (0 up, 2 down); PMID 21799732

Targets with no sign in the literature, given a positive sign by the database's default rules (34):
- AGO2 (argonaute RISC catalytic component 2): ExTRI2; PMID 23303783
- AR (androgen receptor): ExTRI2; PMID 22368252
- BCL6 (BCL6 transcription repressor): ExTRI2; PMID 30418981
- CCNT2 (cyclin T2): ExTRI2; PMID 30418981
- CD83 (CD83 molecule): ExTRI2; PMID 23161671
- CRY1 (cryptochrome circadian regulator 1): ExTRI2; PMID 19858287, 24423872
- CTNNB1 (catenin beta 1): ExTRI2; PMID 30987669
- CXCL1 (C-X-C motif chemokine ligand 1): ExTRI2; PMID 30349226
- EIF4E (eukaryotic translation initiation factor 4E): ExTRI2; PMID 28942592
- GCH1 (GTP cyclohydrolase 1): ExTRI2; PMID 27826622
- GFPT1 (glutamine--fructose-6-phosphate transaminase 1): ExTRI2; PMID 36041631
- HBZ (hemoglobin subunit zeta): ExTRI2; PMID 24751163
- HES1 (hes family bHLH transcription factor 1): ExTRI2; PMID 30418981
- IER2 (immediate early response 2): ExTRI2; PMID 15192077
- KLF10 (KLF transcription factor 10): ExTRI2; PMID 30418981
- KLF2 (KLF transcription factor 2): ExTRI2, TRRUST; PMID 15835916
- MAPKAP1 (MAPK associated protein 1): ExTRI2; PMID 36041631
- MAT2A (methionine adenosyltransferase 2A): ExTRI2; PMID 20102719, 31552788, 22318685
- PENK (proenkephalin): ExTRI2; PMID 16769718
- POLR2D (RNA polymerase II subunit D): ExTRI2; PMID 32924750
- PTGS2 (prostaglandin-endoperoxide synthase 2): ExTRI2; PMID 14662769, 35294732
- RECK (reversion inducing cysteine rich protein with kazal motifs): ExTRI2; PMID 27575817
- RGS5 (regulator of G protein signaling 5): ExTRI2; PMID 31113881
- RPPH1 (ribonuclease P RNA component H1): ExTRI2; PMID 33466722
- SCNN1G (sodium channel epithelial 1 subunit gamma): ExTRI2; PMID 20453031
- SH2D1A (SH2 domain containing 1A): ExTRI2; PMID 15459902
- SLC16A1 (solute carrier family 16 member 1): ExTRI2; PMID 17878526
- SMAD6 (SMAD family member 6): ExTRI2; PMID 30418981
- SPHK1 (sphingosine kinase 1): ExTRI2; PMID 18574469
- THBS1 (thrombospondin 1): ExTRI2; PMID 21161418
- TLR4 (toll like receptor 4): ExTRI2; PMID 24621334
- TNFSF11 (TNF superfamily member 11): ExTRI2; PMID 30418981
- TP53 (tumor protein p53): ExTRI2; PMID 19035278
- UCP3 (uncoupling protein 3): ExTRI2; PMID 32491174
